ABTB1 substrate-adaptor activity in TdT degradation (Human)
GO-CAM causal activity model. Organism: Homo sapiens.
Gene products: ABTB1, CUL3, DNTT

Activities in causal order:
1. ubiquitin ligase complex scaffold activity, enabled by CUL3 [direct assay: PMID 15601839]
   input: ABTB1 [PMID 22808041]
   occurs in: nucleus [PMID 10500095]
   part of: proteasome-mediated ubiquitin-dependent protein catabolic process [PMID 15601839]
   directly positively regulates (+) step 2 (ABTB1 ubiquitin-like ligase-substrate adaptor activity) [direct assay: PMID 15601839]

2. ubiquitin-like ligase-substrate adaptor activity, enabled by ABTB1 [direct assay: PMID 18429817]
   input: DNTT [PMID 18429817]
   occurs in: nucleus [PMID 19930467]
   part of: proteasome-mediated ubiquitin-dependent protein catabolic process [PMID 18429817]
   indirectly negatively regulates (-) step 3 (DNTT DNA nucleotidylexotransferase activity) [direct assay: PMID 18429817]

3. DNA nucleotidylexotransferase activity, enabled by DNTT [direct assay: PMID 11473582]
   occurs in: nucleus [PMID 16371131]
   part of: DNA metabolic process [PMID 11473582]